Type: protein
Organism: Homo sapiens

Targets:
1. [this protein] up-regulates the activity of GNAI1 by binding. PMID 31160049
2. [this protein] up-regulates the activity of GNAI3 by binding. PMID 31160049

Regulator: S1PR5
Identifier: Q9H228
Protein name: Sphingosine 1-phosphate receptor 5